CD84
Type: protein
Organism: Homo sapiens
Identifier: Q9UIB8
Protein name: SLAM family member 5

Curated causal relations that act on it:
hsa-mir-146a-5p (microRNA) represses the expression of CD84 by post transcriptional regulation.
  Evidence (PMID 25743066; Homo sapiens, helper T-lymphocyte): Cd84 was further tested for direct repression by miR-146a using luciferase reporter assays. This target was specifically repressed by miR-146a